Curated chemical-gene interactions, Comparative Toxicogenomics Database (part 2 of 20)
Organism: Homo sapiens

- the compound promotes the reaction [RORA protein binds to APPL2 gene] (PMID 28238834)
- the compound promotes the reaction [RORA protein binds to APTX gene] (PMID 28238834)
- the compound promotes the reaction [RORA protein binds to AQP3 gene] (PMID 28238834)
- the compound promotes the reaction [RORA protein binds to AQP4 gene] (PMID 28238834)
- the compound promotes the reaction [RORA protein binds to AQP9 gene] (PMID 28238834)
- the compound promotes the reaction [RORA protein binds to ARAP2 gene] (PMID 28238834)
- the compound promotes the reaction [RORA protein binds to ARAP3 gene] (PMID 28238834)
- the compound promotes the reaction [RORA protein binds to ARF4 gene] (PMID 28238834)
- the compound promotes the reaction [RORA protein binds to ARF5 gene] (PMID 28238834)
- the compound promotes the reaction [RORA protein binds to ARFGAP2 gene] (PMID 28238834)
- the compound promotes the reaction [RORA protein binds to ARFIP2 gene] (PMID 28238834)
- the compound promotes the reaction [RORA protein binds to ARFRP1 gene] (PMID 28238834)
- the compound promotes the reaction [RORA protein binds to ARG1 gene] (PMID 28238834)
- the compound promotes the reaction [RORA protein binds to ARHGAP10 gene] (PMID 28238834)
- the compound promotes the reaction [RORA protein binds to ARHGAP12 gene] (PMID 28238834)
- the compound promotes the reaction [RORA protein binds to ARHGAP15 gene] (PMID 28238834)
- the compound promotes the reaction [RORA protein binds to ARHGAP17 gene] (PMID 28238834)
- the compound promotes the reaction [RORA protein binds to ARHGAP19 gene] (PMID 28238834)
- the compound promotes the reaction [RORA protein binds to ARHGAP20 gene] (PMID 28238834)
- the compound promotes the reaction [RORA protein binds to ARHGAP21 gene] (PMID 28238834)
- the compound promotes the reaction [RORA protein binds to ARHGAP24 gene] (PMID 28238834)
- the compound promotes the reaction [RORA protein binds to ARHGAP25 gene] (PMID 28238834)
- the compound promotes the reaction [RORA protein binds to ARHGAP26 gene] (PMID 28238834)
- the compound promotes the reaction [RORA protein binds to ARHGAP29 gene] (PMID 28238834)
- the compound promotes the reaction [RORA protein binds to ARHGAP30 gene] (PMID 28238834)
- the compound promotes the reaction [RORA protein binds to ARHGAP32 gene] (PMID 28238834)
- the compound promotes the reaction [RORA protein binds to ARHGAP35 gene] (PMID 28238834)
- the compound promotes the reaction [RORA protein binds to ARHGAP6 gene] (PMID 28238834)
- the compound promotes the reaction [RORA protein binds to ARHGAP9 gene] (PMID 28238834)
- the compound promotes the reaction [RORA protein binds to ARHGEF10 gene] (PMID 28238834)
- the compound promotes the reaction [RORA protein binds to ARHGEF10L gene] (PMID 28238834)
- the compound promotes the reaction [RORA protein binds to ARHGEF11 gene] (PMID 28238834)
- the compound promotes the reaction [RORA protein binds to ARHGEF16 gene] (PMID 28238834)
- the compound promotes the reaction [RORA protein binds to ARHGEF18 gene] (PMID 28238834)
- the compound promotes the reaction [RORA protein binds to ARHGEF19 gene] (PMID 28238834)
- the compound promotes the reaction [RORA protein binds to ARHGEF2 gene] (PMID 28238834)
- the compound promotes the reaction [RORA protein binds to ARHGEF26 gene] (PMID 28238834)
- the compound promotes the reaction [RORA protein binds to ARHGEF28 gene] (PMID 28238834)
- the compound promotes the reaction [RORA protein binds to ARHGEF4 gene] (PMID 28238834)
- the compound promotes the reaction [RORA protein binds to ARHGEF5 gene] (PMID 28238834)
- the compound promotes the reaction [RORA protein binds to ARHGEF7 gene] (PMID 28238834)
- the compound promotes the reaction [RORA protein binds to ARHGEF9 gene] (PMID 28238834)
- the compound promotes the reaction [RORA protein binds to ARID1A gene] (PMID 28238834)
- the compound promotes the reaction [RORA protein binds to ARID1B gene] (PMID 28238834)
- the compound promotes the reaction [RORA protein binds to ARID3B gene] (PMID 28238834)
- the compound promotes the reaction [RORA protein binds to ARID4B gene] (PMID 28238834)
- the compound promotes the reaction [RORA protein binds to ARIH1 gene] (PMID 28238834)
- the compound promotes the reaction [RORA protein binds to ARK2C gene] (PMID 28238834)
- the compound promotes the reaction [RORA protein binds to ARL11 gene] (PMID 28238834)
- the compound promotes the reaction [RORA protein binds to ARL15 gene] (PMID 28238834)
- the compound promotes the reaction [RORA protein binds to ARL17A gene] (PMID 28238834)
- the compound promotes the reaction [RORA protein binds to ARL2BP gene] (PMID 28238834)
- the compound promotes the reaction [RORA protein binds to ARL4C gene] (PMID 28238834)
- the compound promotes the reaction [RORA protein binds to ARL4D gene] (PMID 28238834)
- the compound promotes the reaction [RORA protein binds to ARL5B gene] (PMID 28238834)
- the compound promotes the reaction [RORA protein binds to ARL6 gene] (PMID 28238834)
- the compound promotes the reaction [RORA protein binds to ARL6IP1 gene] (PMID 28238834)
- the compound promotes the reaction [RORA protein binds to ARMC10 gene] (PMID 28238834)
- the compound promotes the reaction [RORA protein binds to ARMC2 gene] (PMID 28238834)
- the compound promotes the reaction [RORA protein binds to ARMC3 gene] (PMID 28238834)
- the compound promotes the reaction [RORA protein binds to ARMCX5 gene] (PMID 28238834)
- the compound promotes the reaction [RORA protein binds to ARNT2 gene] (PMID 28238834)
- the compound promotes the reaction [RORA protein binds to ARPC1A gene] (PMID 28238834)
- the compound promotes the reaction [RORA protein binds to ARPP21 gene] (PMID 28238834)
- the compound promotes the reaction [RORA protein binds to ARRB2 gene] (PMID 28238834)
- the compound promotes the reaction [RORA protein binds to ARSF gene] (PMID 28238834)
- the compound promotes the reaction [RORA protein binds to ARSI gene] (PMID 28238834)
- the compound promotes the reaction [RORA protein binds to ARSK gene] (PMID 28238834)
- the compound promotes the reaction [RORA protein binds to ART3 gene] (PMID 28238834)
- the compound promotes the reaction [RORA protein binds to ART4 gene] (PMID 28238834)
- the compound promotes the reaction [RORA protein binds to ARTN gene] (PMID 28238834)
- the compound promotes the reaction [RORA protein binds to ARV1 gene] (PMID 28238834)
- the compound promotes the reaction [RORA protein binds to ASAH1 gene] (PMID 28238834)
- the compound promotes the reaction [RORA protein binds to ASAH2 gene] (PMID 28238834)
- the compound promotes the reaction [RORA protein binds to ASAP1 gene] (PMID 28238834)
- the compound promotes the reaction [RORA protein binds to ASAP1-IT1 gene] (PMID 28238834)
- the compound promotes the reaction [RORA protein binds to ASB12 gene] (PMID 28238834)
- the compound promotes the reaction [RORA protein binds to ASB14 gene] (PMID 28238834)
- the compound promotes the reaction [RORA protein binds to ASB15 gene] (PMID 28238834)
- the compound promotes the reaction [RORA protein binds to ASB17 gene] (PMID 28238834)
- the compound promotes the reaction [RORA protein binds to ASB18 gene] (PMID 28238834)
- the compound promotes the reaction [RORA protein binds to ASB3 gene] (PMID 28238834)
- the compound promotes the reaction [RORA protein binds to ASB4 gene] (PMID 28238834)
- the compound promotes the reaction [RORA protein binds to ASB5 gene] (PMID 28238834)
- the compound promotes the reaction [RORA protein binds to ASB8 gene] (PMID 28238834)
- the compound promotes the reaction [RORA protein binds to ASB9 gene] (PMID 28238834)
- the compound promotes the reaction [RORA protein binds to ASCC2 gene] (PMID 28238834)
- the compound promotes the reaction [RORA protein binds to ASCC3 gene] (PMID 28238834)
- the compound promotes the reaction [RORA protein binds to ASCIZ gene] (PMID 28238834)
- the compound promotes the reaction [RORA protein binds to ASF1B gene] (PMID 28238834)
- the compound promotes the reaction [RORA protein binds to ASGR1 gene] (PMID 28238834)
- the compound promotes the reaction [RORA protein binds to ASH1L gene] (PMID 28238834)
- the compound promotes the reaction [RORA protein binds to ASIC1 gene] (PMID 28238834)
- the compound promotes the reaction [RORA protein binds to ASIC2 gene] (PMID 28238834)
- the compound promotes the reaction [RORA protein binds to ASIC5 gene] (PMID 28238834)
- the compound promotes the reaction [RORA protein binds to ASL gene] (PMID 28238834)
- the compound promotes the reaction [RORA protein binds to ASMT gene] (PMID 28238834)
- the compound promotes the reaction [RORA protein binds to ASNS gene] (PMID 28238834)
- the compound promotes the reaction [RORA protein binds to ASNSD1 gene] (PMID 28238834)
- the compound promotes the reaction [RORA protein binds to ASPA gene] (PMID 28238834)
- the compound promotes the reaction [RORA protein binds to ASPH gene] (PMID 28238834)
- the compound promotes the reaction [RORA protein binds to ASPN gene] (PMID 28238834)
- the compound promotes the reaction [RORA protein binds to ASPSCR1 gene] (PMID 28238834)
- the compound promotes the reaction [RORA protein binds to ASTE1 gene] (PMID 28238834)
- the compound promotes the reaction [RORA protein binds to ASTN2 gene] (PMID 28238834)
- the compound promotes the reaction [RORA protein binds to ASXL1 gene] (PMID 28238834)
- the compound promotes the reaction [RORA protein binds to ASXL2 gene] (PMID 28238834)
- the compound promotes the reaction [RORA protein binds to ASZ1 gene] (PMID 28238834)
- the compound promotes the reaction [RORA protein binds to ATAD1 gene] (PMID 28238834)
- the compound promotes the reaction [RORA protein binds to ATAD2 gene] (PMID 28238834)
- the compound promotes the reaction [RORA protein binds to ATF3 gene] (PMID 28238834)
- the compound promotes the reaction [RORA protein binds to ATF4 gene] (PMID 28238834)
- the compound promotes the reaction [RORA protein binds to ATF5 gene] (PMID 28238834)
- the compound promotes the reaction [RORA protein binds to ATF7IP gene] (PMID 28238834)
- the compound promotes the reaction [RORA protein binds to ATF7IP2 gene] (PMID 28238834)
- the compound promotes the reaction [RORA protein binds to ATG12 gene] (PMID 28238834)
- the compound promotes the reaction [RORA protein binds to ATG5 gene] (PMID 28238834)
- the compound promotes the reaction [RORA protein binds to ATM gene] (PMID 28238834)
- the compound promotes the reaction [RORA protein binds to ATN1 gene] (PMID 28238834)
- the compound promotes the reaction [RORA protein binds to ATOH1 gene] (PMID 28238834)
- the compound promotes the reaction [RORA protein binds to ATOH7 gene] (PMID 28238834)
- the compound promotes the reaction [RORA protein binds to ATP10B gene] (PMID 28238834)
- the compound promotes the reaction [RORA protein binds to ATP11B gene] (PMID 28238834)
- the compound promotes the reaction [RORA protein binds to ATP11C gene] (PMID 28238834)
- the compound promotes the reaction [RORA protein binds to ATP13A4 gene] (PMID 28238834)
- the compound promotes the reaction [RORA protein binds to ATP13A5 gene] (PMID 28238834)
- the compound promotes the reaction [RORA protein binds to ATP1A1 gene] (PMID 28238834)
- the compound promotes the reaction [RORA protein binds to ATP1A4 gene] (PMID 28238834)
- the compound promotes the reaction [RORA protein binds to ATP1B1 gene] (PMID 28238834)
- the compound promotes the reaction [RORA protein binds to ATP2A2 gene] (PMID 28238834)
- the compound promotes the reaction [RORA protein binds to ATP2B3 gene] (PMID 28238834)
- the compound promotes the reaction [RORA protein binds to ATP2B4 gene] (PMID 28238834)
- the compound promotes the reaction [RORA protein binds to ATP5F1A gene] (PMID 28238834)
- the compound promotes the reaction [RORA protein binds to ATP5F1E gene] (PMID 28238834)
- the compound promotes the reaction [RORA protein binds to ATP5MC1 gene] (PMID 28238834)
- the compound promotes the reaction [RORA protein binds to ATP5MC2 gene] (PMID 28238834)
- the compound promotes the reaction [RORA protein binds to ATP5MG gene] (PMID 28238834)
- the compound promotes the reaction [RORA protein binds to ATP5MGL gene] (PMID 28238834)
- the compound promotes the reaction [RORA protein binds to ATP5MK gene] (PMID 28238834)
- the compound promotes the reaction [RORA protein binds to ATP5PF gene] (PMID 28238834)
- the compound promotes the reaction [RORA protein binds to ATP5PO gene] (PMID 28238834)
- the compound promotes the reaction [RORA protein binds to ATP6V0A1 gene] (PMID 28238834)
- the compound promotes the reaction [RORA protein binds to ATP6V0A4 gene] (PMID 28238834)
- the compound promotes the reaction [RORA protein binds to ATP6V0B gene] (PMID 28238834)
- the compound promotes the reaction [RORA protein binds to ATP6V1A gene] (PMID 28238834)
- the compound promotes the reaction [RORA protein binds to ATP6V1C2 gene] (PMID 28238834)
- the compound promotes the reaction [RORA protein binds to ATP6V1E1 gene] (PMID 28238834)
- the compound promotes the reaction [RORA protein binds to ATP6V1E2 gene] (PMID 28238834)
- the compound promotes the reaction [RORA protein binds to ATP6V1F gene] (PMID 28238834)
- the compound promotes the reaction [RORA protein binds to ATP6V1G1 gene] (PMID 28238834)
- the compound promotes the reaction [RORA protein binds to ATP6V1G3 gene] (PMID 28238834)
- the compound promotes the reaction [RORA protein binds to ATP8A1 gene] (PMID 28238834)
- the compound promotes the reaction [RORA protein binds to ATP8A2 gene] (PMID 28238834)
- the compound promotes the reaction [RORA protein binds to ATP8B3 gene] (PMID 28238834)
- the compound promotes the reaction [RORA protein binds to ATP9B gene] (PMID 28238834)
- the compound promotes the reaction [RORA protein binds to ATPAF2 gene] (PMID 28238834)
- the compound promotes the reaction [RORA protein binds to ATR gene] (PMID 28238834)
- the compound promotes the reaction [RORA protein binds to ATRN gene] (PMID 28238834)
- the compound promotes the reaction [RORA protein binds to ATXN1 gene] (PMID 28238834)
- the compound promotes the reaction [RORA protein binds to ATXN3L gene] (PMID 28238834)
- the compound promotes the reaction [RORA protein binds to ATXN7L1 gene] (PMID 28238834)
- the compound promotes the reaction [RORA protein binds to ATXN7L2 gene] (PMID 28238834)
- the compound promotes the reaction [RORA protein binds to ATXN7L3 gene] (PMID 28238834)
- the compound promotes the reaction [RORA protein binds to AURKA gene] (PMID 28238834)
- the compound promotes the reaction [RORA protein binds to AVEN gene] (PMID 28238834)
- the compound promotes the reaction [RORA protein binds to AVPR1A gene] (PMID 28238834)
- the compound promotes the reaction [RORA protein binds to AWAT1 gene] (PMID 28238834)
- the compound promotes the reaction [RORA protein binds to AXIN2 gene] (PMID 28238834)
- the compound promotes the reaction [RORA protein binds to AXUD1 gene] (PMID 28238834)
- the compound promotes the reaction [RORA protein binds to AZIN2 gene] (PMID 28238834)
- the compound promotes the reaction [RORA protein binds to B3GALNT2 gene] (PMID 28238834)
- the compound promotes the reaction [RORA protein binds to B3GALT1 gene] (PMID 28238834)
- the compound promotes the reaction [RORA protein binds to B3GALT2 gene] (PMID 28238834)
- the compound promotes the reaction [RORA protein binds to B3GALT5 gene] (PMID 28238834)
- the compound promotes the reaction [RORA protein binds to B3GAT1 gene] (PMID 28238834)
- the compound promotes the reaction [RORA protein binds to B3GAT2 gene] (PMID 28238834)
- the compound promotes the reaction [RORA protein binds to B3GNT2 gene] (PMID 28238834)
- the compound promotes the reaction [RORA protein binds to B3GNT6 gene] (PMID 28238834)
- the compound promotes the reaction [RORA protein binds to B3GNT7 gene] (PMID 28238834)
- the compound promotes the reaction [RORA protein binds to B4GALNT3 gene] (PMID 28238834)
- the compound promotes the reaction [RORA protein binds to B4GALNT4 gene] (PMID 28238834)
- the compound promotes the reaction [RORA protein binds to B4GALT1 gene] (PMID 28238834)
- the compound promotes the reaction [RORA protein binds to B4GALT2 gene] (PMID 28238834)
- the compound promotes the reaction [RORA protein binds to B4GALT5 gene] (PMID 28238834)
- the compound promotes the reaction [RORA protein binds to B4GALT6 gene] (PMID 28238834)
- the compound promotes the reaction [RORA protein binds to B9D1 gene] (PMID 28238834)
- the compound promotes the reaction [RORA protein binds to BACE1 gene] (PMID 28238834)
- the compound promotes the reaction [RORA protein binds to BACE2 gene] (PMID 28238834)
- the compound promotes the reaction [RORA protein binds to BACH1 gene] (PMID 28238834)
- the compound promotes the reaction [RORA protein binds to BACH2 gene] (PMID 28238834)
- the compound promotes the reaction [RORA protein binds to BAG6 gene] (PMID 28238834)
- the compound promotes the reaction [RORA protein binds to BAHD1 gene] (PMID 28238834)
- the compound promotes the reaction [RORA protein binds to BAIAP2L1 gene] (PMID 28238834)
- the compound promotes the reaction [RORA protein binds to BAK1 gene] (PMID 28238834)
- the compound promotes the reaction [RORA protein binds to BAMBI gene] (PMID 28238834)
- the compound promotes the reaction [RORA protein binds to BANF1 gene] (PMID 28238834)
- the compound promotes the reaction [RORA protein binds to BAP1 gene] (PMID 28238834)
- the compound promotes the reaction [RORA protein binds to BARHL2 gene] (PMID 28238834)
- the compound promotes the reaction [RORA protein binds to BATF gene] (PMID 28238834)
- the compound promotes the reaction [RORA protein binds to BBOX1 gene] (PMID 28238834)
- the compound promotes the reaction [RORA protein binds to BBS2 gene] (PMID 28238834)
- the compound promotes the reaction [RORA protein binds to BBS9 gene] (PMID 28238834)
- the compound promotes the reaction [RORA protein binds to BBX gene] (PMID 28238834)
- the compound promotes the reaction [RORA protein binds to BCAR3 gene] (PMID 28238834)
- the compound promotes the reaction [RORA protein binds to BCAS2 gene] (PMID 28238834)
- the compound promotes the reaction [RORA protein binds to BCAS4 gene] (PMID 28238834)
- the compound promotes the reaction [RORA protein binds to BCCIP gene] (PMID 28238834)
- the compound promotes the reaction [RORA protein binds to BCKDHA gene] (PMID 28238834)
- the compound promotes the reaction [RORA protein binds to BCL11A gene] (PMID 28238834)
- the compound promotes the reaction [RORA protein binds to BCL2A1 gene] (PMID 28238834)
- the compound promotes the reaction [RORA protein binds to BCL2L10 gene] (PMID 28238834)
- the compound promotes the reaction [RORA protein binds to BCL2L13 gene] (PMID 28238834)
- the compound promotes the reaction [RORA protein binds to BCL2L14 gene] (PMID 28238834)
- the compound promotes the reaction [RORA protein binds to BCL3 gene] (PMID 28238834)
- the compound promotes the reaction [RORA protein binds to BCL6B gene] (PMID 28238834)
- the compound promotes the reaction [RORA protein binds to BCL7C gene] (PMID 28238834)
- the compound promotes the reaction [RORA protein binds to BCL9 gene] (PMID 28238834)
- the compound promotes the reaction [RORA protein binds to BCL9L gene] (PMID 28238834)
- the compound promotes the reaction [RORA protein binds to BCLAF1 gene] (PMID 28238834)
- the compound promotes the reaction [RORA protein binds to BCMO1 gene] (PMID 28238834)
- the compound promotes the reaction [RORA protein binds to BCORL1 gene] (PMID 28238834)
- the compound promotes the reaction [RORA protein binds to BCR gene] (PMID 28238834)
- the compound promotes the reaction [RORA protein binds to BCS1L gene] (PMID 28238834)
- the compound promotes the reaction [RORA protein binds to BDH1 gene] (PMID 28238834)
- the compound promotes the reaction [RORA protein binds to BDKRB1 gene] (PMID 28238834)
- the compound promotes the reaction [RORA protein binds to BDKRB2 gene] (PMID 28238834)
- the compound promotes the reaction [RORA protein binds to BDNF gene] (PMID 28238834)
- the compound promotes the reaction [RORA protein binds to BEND4 gene] (PMID 28238834)
- the compound promotes the reaction [RORA protein binds to BEST2 gene] (PMID 28238834)
- the compound promotes the reaction [RORA protein binds to BET1 gene] (PMID 28238834)
- the compound promotes the reaction [RORA protein binds to BET1L gene] (PMID 28238834)
- the compound promotes the reaction [RORA protein binds to BEX3 gene] (PMID 28238834)
- the compound promotes the reaction [RORA protein binds to BEX4 gene] (PMID 28238834)
- the compound promotes the reaction [RORA protein binds to BFSP1 gene] (PMID 28238834)
- the compound promotes the reaction [RORA protein binds to BHLHA15 gene] (PMID 28238834)
- the compound promotes the reaction [RORA protein binds to BHLHE22 gene] (PMID 28238834)
- the compound promotes the reaction [RORA protein binds to BHLHE23 gene] (PMID 28238834)
- the compound promotes the reaction [RORA protein binds to BHMT gene] (PMID 28238834)
- the compound promotes the reaction [RORA protein binds to BICD1 gene] (PMID 28238834)
- the compound promotes the reaction [RORA protein binds to BID gene] (PMID 28238834)
- the compound promotes the reaction [RORA protein binds to BIK gene] (PMID 28238834)
- the compound promotes the reaction [RORA protein binds to BIN3 gene] (PMID 28238834)
- the compound promotes the reaction [RORA protein binds to BIRC2 gene] (PMID 28238834)
- the compound promotes the reaction [RORA protein binds to BIRC3 gene] (PMID 28238834)
- the compound promotes the reaction [RORA protein binds to BIRC6 gene] (PMID 28238834)
- the compound promotes the reaction [RORA protein binds to BIVM gene] (PMID 28238834)
- the compound promotes the reaction [RORA protein binds to BLK gene] (PMID 28238834)
- the compound promotes the reaction [RORA protein binds to BLM gene] (PMID 28238834)
- the compound promotes the reaction [RORA protein binds to BLMH gene] (PMID 28238834)
- the compound promotes the reaction [RORA protein binds to BLOC1S1 gene] (PMID 28238834)
- the compound promotes the reaction [RORA protein binds to BLOC1S2 gene] (PMID 28238834)
- the compound promotes the reaction [RORA protein binds to BLVRA gene] (PMID 28238834)
- the compound promotes the reaction [RORA protein binds to BLVRB gene] (PMID 28238834)
- the compound promotes the reaction [RORA protein binds to BLZF1 gene] (PMID 28238834)
- the compound promotes the reaction [RORA protein binds to BMAL1 gene] (PMID 28238834)
- the compound promotes the reaction [RORA protein binds to BMP10 gene] (PMID 28238834)
- the compound promotes the reaction [RORA protein binds to BMP15 gene] (PMID 28238834)
- the compound promotes the reaction [RORA protein binds to BMP4 gene] (PMID 28238834)
- the compound promotes the reaction [RORA protein binds to BMP8B gene] (PMID 28238834)
- the compound promotes the reaction [RORA protein binds to BMPER gene] (PMID 28238834)
- the compound promotes the reaction [RORA protein binds to BMPR1B gene] (PMID 28238834)
- the compound promotes the reaction [RORA protein binds to BMS1 gene] (PMID 28238834)
- the compound promotes the reaction [RORA protein binds to BMX gene] (PMID 28238834)
- the compound promotes the reaction [RORA protein binds to BNC1 gene] (PMID 28238834)
- the compound promotes the reaction [RORA protein binds to BNIP1 gene] (PMID 28238834)
- the compound promotes the reaction [RORA protein binds to BNIP3 gene] (PMID 28238834)
- the compound promotes the reaction [RORA protein binds to BNIP3L gene] (PMID 28238834)
- the compound promotes the reaction [RORA protein binds to BNIPL gene] (PMID 28238834)
- the compound promotes the reaction [RORA protein binds to BOD1 gene] (PMID 28238834)
- the compound promotes the reaction [RORA protein binds to BOD1L1 gene] (PMID 28238834)
- the compound promotes the reaction [RORA protein binds to BOD1L2 gene] (PMID 28238834)
- the compound promotes the reaction [RORA protein binds to BOK gene] (PMID 28238834)
- the compound promotes the reaction [RORA protein binds to BOLA1 gene] (PMID 28238834)
- the compound promotes the reaction [RORA protein binds to BOLA3 gene] (PMID 28238834)
- the compound promotes the reaction [RORA protein binds to BOLL gene] (PMID 28238834)
- the compound promotes the reaction [RORA protein binds to BPESC1 gene] (PMID 28238834)
- the compound promotes the reaction [RORA protein binds to BPGM gene] (PMID 28238834)
- the compound promotes the reaction [RORA protein binds to BPIFA1 gene] (PMID 28238834)
- the compound promotes the reaction [RORA protein binds to BPIFB2 gene] (PMID 28238834)
- the compound promotes the reaction [RORA protein binds to BPY2 gene] (PMID 28238834)
- the compound promotes the reaction [RORA protein binds to BPY2B gene] (PMID 28238834)
- the compound promotes the reaction [RORA protein binds to BPY2C gene] (PMID 28238834)
- the compound promotes the reaction [RORA protein binds to BRCA1 gene] (PMID 28238834)
- the compound promotes the reaction [RORA protein binds to BRCC3 gene] (PMID 28238834)
- the compound promotes the reaction [RORA protein binds to BRD1 gene] (PMID 28238834)
- the compound promotes the reaction [RORA protein binds to BRD2 gene] (PMID 28238834)
- the compound promotes the reaction [RORA protein binds to BRD7 gene] (PMID 28238834)
- the compound promotes the reaction [RORA protein binds to BRDT gene] (PMID 28238834)
- the compound promotes the reaction [RORA protein binds to BRE gene] (PMID 28238834)
- the compound promotes the reaction [RORA protein binds to BRF1 gene] (PMID 28238834)
- the compound promotes the reaction [RORA protein binds to BRI3BP gene] (PMID 28238834)
- the compound promotes the reaction [RORA protein binds to BRINP1 gene] (PMID 28238834)
- the compound promotes the reaction [RORA protein binds to BRINP2 gene] (PMID 28238834)
- the compound promotes the reaction [RORA protein binds to BRMS1 gene] (PMID 28238834)
- the compound promotes the reaction [RORA protein binds to BRPF1 gene] (PMID 28238834)
- the compound promotes the reaction [RORA protein binds to BRPF3 gene] (PMID 28238834)
- the compound promotes the reaction [RORA protein binds to BRS3 gene] (PMID 28238834)
- the compound promotes the reaction [RORA protein binds to BRSK2 gene] (PMID 28238834)
- the compound promotes the reaction [RORA protein binds to BRWD3 gene] (PMID 28238834)
- the compound promotes the reaction [RORA protein binds to BSCL2 gene] (PMID 28238834)
- the compound promotes the reaction [RORA protein binds to BSPRY gene] (PMID 28238834)
- the compound promotes the reaction [RORA protein binds to BTBD1 gene] (PMID 28238834)
- the compound promotes the reaction [RORA protein binds to BTBD2 gene] (PMID 28238834)
- the compound promotes the reaction [RORA protein binds to BTBD3 gene] (PMID 28238834)
- the compound promotes the reaction [RORA protein binds to BTBD7 gene] (PMID 28238834)
- the compound promotes the reaction [RORA protein binds to BTC gene] (PMID 28238834)
- the compound promotes the reaction [RORA protein binds to BTG2 gene] (PMID 28238834)
- the compound promotes the reaction [RORA protein binds to BTG4 gene] (PMID 28238834)
- the compound promotes the reaction [RORA protein binds to BTK gene] (PMID 28238834)
- the compound promotes the reaction [RORA protein binds to BTLA gene] (PMID 28238834)
- the compound promotes the reaction [RORA protein binds to BTN1A1 gene] (PMID 28238834)
- the compound promotes the reaction [RORA protein binds to BTN2A3P gene] (PMID 28238834)
- the compound promotes the reaction [RORA protein binds to BTN3A1 gene] (PMID 28238834)
- the compound promotes the reaction [RORA protein binds to BTN3A2 gene] (PMID 28238834)
- the compound promotes the reaction [RORA protein binds to BTNL2 gene] (PMID 28238834)
- the compound promotes the reaction [RORA protein binds to BTNL9 gene] (PMID 28238834)
- the compound promotes the reaction [RORA protein binds to BUB1B gene] (PMID 28238834)
- the compound promotes the reaction [RORA protein binds to BUD13 gene] (PMID 28238834)
- the compound promotes the reaction [RORA protein binds to BUD31 gene] (PMID 28238834)
- the compound promotes the reaction [RORA protein binds to BXDC2 gene] (PMID 28238834)
- the compound promotes the reaction [RORA protein binds to BYSL gene] (PMID 28238834)
- the compound promotes the reaction [RORA protein binds to BZW1 gene] (PMID 28238834)
- the compound promotes the reaction [RORA protein binds to C19ORF53 gene] (PMID 28238834)
- the compound promotes the reaction [RORA protein binds to C22ORF46P gene] (PMID 28238834)
- the compound promotes the reaction [RORA protein binds to C2CD2L gene] (PMID 28238834)
- the compound promotes the reaction [RORA protein binds to CA1 gene] (PMID 28238834)
- the compound promotes the reaction [RORA protein binds to CA12 gene] (PMID 28238834)
- the compound promotes the reaction [RORA protein binds to CA14 gene] (PMID 28238834)
- the compound promotes the reaction [RORA protein binds to CA9 gene] (PMID 28238834)
- the compound promotes the reaction [RORA protein binds to CABLES1 gene] (PMID 28238834)
- the compound promotes the reaction [RORA protein binds to CABP1 gene] (PMID 28238834)
- the compound promotes the reaction [RORA protein binds to CABS1 gene] (PMID 28238834)
- the compound promotes the reaction [RORA protein binds to CACHD1 gene] (PMID 28238834)

Compound: CGP 52608 (MeSH C092451)
